Ortholog: 5OH-HIP-CoA dehydrogenase
KEGG ortholog K28221
Symbol: scdC1, fadE33, ipdE2
EC: 1.3.99.-

[Reactions catalysed]
  3-[(3aS,4S,5R,7aS)-5-Hydroxy-7a-methyl-1-oxooctahydro-1H-inden-4-yl]propanoyl-CoA + Acceptor <=> (2E)-3-[(3aS,4S,5R,7aS)-5-Hydroxy-7a-methyl-1-oxooctahydro-1H-inden-4-yl]prop-2-enoyl-CoA + Reduced acceptor (R13476)

[Pathways]
  Steroid degradation (map00984)
  Microbial metabolism in diverse environments (map01120)

[Genes in model organisms]
  Mycobacterium tuberculosis H37Rv: fadE33

[Cross-references]
  COG: COG1960

[References]
  Horinouchi M et al. Gene encoding the hydrolase for the product of the meta-cleavage reaction in testosterone degradation by Comamonas testosteroni. Appl Environ Microbiol 69:2139-52 (2003) PMID:12676694
  Horinouchi M et al. Steroid Degradation in Comamonas testosteroni TA441: Identification of the Entire beta-Oxidation Cycle of the Cleaved B Ring. Appl Environ Microbiol 85:e01204-19 (2019) PMID:31375491
  Gadbery JE et al. IpdE1-IpdE2 Is a Heterotetrameric Acyl Coenzyme A Dehydrogenase That Is Widely Distributed in Steroid-Degrading Bacteria. Biochemistry 59:1113-1123 (2020) PMID:32101684
